Reaction: UDP-alpha-D-glucose (MNXM1364019) [side 1] = UDP-alpha-D-glucose (MNXM1364019) [side 2]
Mass and charge balanced. Transport between compartments.
Compounds:
- UDP-alpha-D-glucose (MNXM1364019; chebi:58885), C15H22N2O17P2, charge -2, SMILES O=C1C=CN([C@@H]2O[C@H](COP(=O)([O-])OP(=O)([O-])O[C@H]3O[C@H](CO)[C@@H](O)[C@H](O)[C@H]3O)[C@@H](O)[C@H]2O)C(=O)N1

The same reaction in each source database:
- BiGG: UDPglucose [model boundary] = UDPglucose [extracellular]
- BiGG: UDPglucose [periplasm] = UDPglucose [extracellular]
- BiGG: UDPglucose [peroxisome] = UDPglucose [cytosol]
- BiGG: UDPglucose [endoplasmic reticulum] = UDPglucose [cytosol]
- Rhea: UDP-alpha-D-glucose(in) = UDP-alpha-D-glucose(out)
- SABIO-RK: UDPglucose [inside] <=> UDPglucose [outside]
- ModelSEED: UDP-glucose [inside] = UDP-glucose [outside]
- ModelSEED: UDP-glucose [outside] = UDP-glucose [inside]
- VMH: UDPglucose [cytosol] => UDPglucose [endoplasmic reticulum]

Names: UDPglucose exchange; UDPglucose transport via diffusion (extracellular to periplasm); UDPglucose glycosome transport; Postulated transport reaction; UDPGtex; UDPglucose transport via diffusion; TRANS-RXNBWI-115630.ce.maizeexp.CPD-12575_CPD-12575; TRANS-RXNBWI-115630.cg.maizeexp.CPD-12575_CPD-12575

Source identifiers: BiGG EX_udpg_e, BiGG UDPGtex, BiGG UDPGtg, BiGG r0842, Rhea 76195, SABIO-RK 11025, ModelSEED rxn09353, ModelSEED rxn29897, ModelSEED rxn38769, VMH r0842
MetaNetX MNXR152150
